Ortholog: Kyanoviridae ribonuclease H
KEGG ortholog K27518
